Organism: Escherichia coli O81 (strain ED1a)

Sub-pathway: AMP from ADP
Step 1 of 1: Adenylate kinase, gene adk (ECED1_0497), UniProt B7MQI9, EC 2.7.4.3
  AMP + ATP = 2 ADP [RHEA:12973]
  Location: Cytoplasm
  Function: Catalyzes the reversible transfer of the terminal phosphate group between ATP and AMP. Plays an important role in cellular energy homeostasis and in adenine nucleotide metabolism.
  Evidence for the pathway: by sequence model

Sub-pathway: AMP from adenine
Step 1 of 1: Adenine phosphoribosyltransferase, gene apt (ECED1_0492), UniProt B7MQI4, EC 2.4.2.7
  AMP + diphosphate = 5-phospho-alpha-D-ribose 1-diphosphate + adenine [RHEA:16609]
  Location: Cytoplasm
  Evidence for the pathway: by sequence model

Pathway: AMP biosynthesis via salvage pathway (purine metabolism) in Escherichia coli O81 (strain ED1a).
